Organism: Homo sapiens
Assembly: Heteropentamer

Components:
1. GABRA1 (Gamma-aminobutyric acid receptor subunit alpha-1, UniProt P14867), 1 copy
2. GABRG2 (Gamma-aminobutyric acid receptor subunit gamma-2, UniProt P18507), 1 copy
3. GABRA2 (Gamma-aminobutyric acid receptor subunit alpha-2, UniProt P47869), 1 copy
4. GABRB2 (Gamma-aminobutyric acid receptor subunit beta-2, UniProt P47870), 2 copies

Ligands: Gamma-aminobutyric acid (CHEBI:16865); Benzodiazepines (CHEBI:22720); Ethanol (CHEBI:16236)
PDB structures: 9CRV, 9CT0
EMDB maps: EMD-45894
Evidence: physical interaction evidence used in manual assertion (ECO:0000353); emdb:EMD-45884
References: PMID 37607940, PMID 32879488, PMID 35933426, PMID 34417930, PMID 37892178, PMID 39843743

Complex: GABA-A receptor, alpha1-alpha2-beta2-gamma2
Complex Portal accession: CPX-26402
Also called: GABRA1-GABRA2-GABRB2-GABRG2 receptor; GABA-A (a1-a2-b2-g2) receptor; Gamma-aminobutyric acid (GABA-A) receptor; GABA-A receptor alpha1-alpha2-beta2-gamma2

Ligand-gated chloride channel which acts as the main driver of fast inhibitory neurotransmission in the nervous system. GABA (CHEBI:16865), the major inhibitory neurotransmitter in the vertebrate brain, mediates neuronal inhibition by binding to the GABA/benzodiazepine receptor and opening a chloride ion-selective pore. GABA-A receptors assemble in specific combinations of receptor subunits from a pool of nineteen in a cell-type specific manner, giving rise to receptors with distinct distributions and functions in both physiological and disease states. Their many allosteric sites, which bind compounds with anticonvulsant, anti-anxiety, analgesic, sedative and anaesthetic properties make GABA-A receptors attractive drug targets. GABA-A receptors are also found in liver, smooth airways muscle and immune cells.

Properties: Most GABA-A receptors contain one type of alpha and beta subunit, and a single gamma polypeptide in a ratio of 2:2:1. This GABA-A receptor assembly contains 1 x a1, 1 x a2, 2 x b2 and 1 x g2 subunits ordered either in a b2-a1-g2-b2-a2 or a b2-a1-b2-a2-g2 arrangement counterclockwise around a central chloride ion channel gated by GABA and modulated by a variety of different drugs. Neurotransmitter binding site is typically at the extracellular interface between two neighboring subunits, where the principal face (+) is made up of three loops (A, B, and C), and the complementary face (-) of three beta-strands and one loop (D, E, F, or G). Binding sites for GABA and benzodiazepine are thought to be at the b2+/a1- and a1+/g2- at the principal and complementary interfaces, respectively. Receptor components comprise an extracellular domain (ECD) rich in beta-sheets, a transmembrane domain (TMD) consisting of four alpha helices, and two intracellular, unstructured loops; a short M1-2 and a longer M3-4 loop, connecting the alpha-helices. The ECDs harbor the sites for the natural agonist GABA and drugs, such as benzodiazepines, while the TMD hosts the binding site for allosteric modulators such as endogenous neurosteroids. The gamma2 subunit carries the benzodiazepine binding site.

Gene Ontology: GABA-A receptor complex (GO:1902711); GABA-A receptor activity (GO:0004890); chloride channel activity (GO:0005254); synaptic transmission, GABAergic (GO:0051932); benzodiazepine receptor activity (GO:0008503)